melk (ZFIN:ZDB-GENE-990603-5)
Organism: Danio rerio
Type: Gene Ontology causal activity model

Annotated activities:
- melk acts causally upstream of or within erythrocyte development [PMID 16024803]
- melk acts causally upstream of or within regulation of heart contraction [PMID 16024803]